N-tetracosanoyl-taurine + H2O = tetracosanoate + taurine
Rhea reaction RHEA:63140

Participants:
- N-tetracosanoyl-taurine [N-tetracosanoyltaurine(1−)]: CHEBI:132049; formula C26H52NO4S, charge -1; SMILES CCCCCCCCCCCCCCCCCCCCCCCC(=O)NCCS(=O)(=O)[O-]
- H2O [water]: CHEBI:15377; formula H2O, charge 0; SMILES O
- tetracosanoate: CHEBI:31014; formula C24H47O2, charge -1; SMILES CCCCCCCCCCCCCCCCCCCCCCCC(=O)[O-]
- taurine [taurine zwitterion]: CHEBI:507393; formula C2H7NO3S, charge 0; SMILES [NH3+]CCS(=O)(=O)[O-]
Reaction SMILES (left to right): CCCCCCCCCCCCCCCCCCCCCCCC(=O)NCCS(=O)(=O)[O-].[H]O[H]>>CCCCCCCCCCCCCCCCCCCCCCCC(=O)[O-].[NH3+]CCS(=O)(=O)[O-]
Status: approved, chemically balanced.
Specific form of: an N-fatty acyl-taurine + H2O = taurine + a fatty acid (RHEA:63152)

Enzymes curated in Swiss-Prot (4 proteins, 4 organisms):
- Mus musculus (Mouse): Faah, Fatty-acid amide hydrolase 1 (O08914; physiological direction left-to-right; experimental; PMID:15533037)
- Homo sapiens (Human): FAAH, Fatty-acid amide hydrolase 1 (O00519; physiological direction left-to-right; by similarity)
- Rattus norvegicus (Rat): Faah, Fatty-acid amide hydrolase 1 (P97612; physiological direction left-to-right; by similarity)
- Sus scrofa (Pig): FAAH, Fatty-acid amide hydrolase 1 (Q9TUI8; physiological direction left-to-right; by similarity)

Literature: PMID:15533037
